# erf1

Organism: Schizosaccharomyces pombe
Source: Gene Ontology annotations (PomBase)

Targets (1):
- sup35 (SPCC584.04), eRF3-like class 2 translation release factor sup35: target of GTPase regulator activity, direct assay, during or as part of cytoplasmic translational termination, PMID 20890290

Regulator gene: SPAC1834.01, cytoplasmic translation release factor class I eRF1
